Complex: CNS-P53 complex
Species: Homo sapiens
Database: CORUM
Functions: protein targeting; intracellular protein transport; protein transport
Purification: electron microscopy; far western blotting; pull down
Reference: PMID 11285227

Subunits (9):
- COPS7A (COP9 signalosome subunit 7A): COP9 signalosome complex subunit 7a
- TP53 (tumor protein p53): Cellular tumor antigen p53
- COPS3 (COP9 signalosome subunit 3): COP9 signalosome complex subunit 3
- GPS1 (G protein pathway suppressor 1): COP9 signalosome complex subunit 1
- COPS2 (COP9 signalosome subunit 2): COP9 signalosome complex subunit 2
- COPS5 (COP9 signalosome subunit 5): COP9 signalosome complex subunit 5
- COPS8 (COP9 signalosome subunit 8): COP9 signalosome complex subunit 8
- COPS4 (COP9 signalosome subunit 4): COP9 signalosome complex subunit 4
- COPS6 (COP9 signalosome subunit 6): COP9 signalosome complex subunit 6
